Organism: Homo sapiens
Type: enzyme
EC: 2.7.4.10
Location: Mitochondrion matrix
General function: Involved in ATP binding
Domains: ADK (PF00406), ADK_lid (PF05191)

Reactions:
reaction R00157 (experimental data)

Pathways:
Beta Ureidopropionase Deficiency (SMP00172); Dihydropyrimidinase Deficiency (SMP00178); MNGIE (Mitochondrial Neurogastrointestinal Encephalopathy) (SMP00202); Pyrimidine metabolism (map00240); Pyrimidine metabolism (map00240); UMP Synthase Deficiency (Orotic Aciduria) (SMP00219)

Associated metabolites:
Uridine triphosphate; Uridine 5'-diphosphate; Adenosine monophosphate; ADP; NTP

Gene Ontology:
Biological process: blood coagulation; AMP metabolic process; AMP phosphorylation; GTP metabolic process; ITP metabolic process; UTP metabolic process
Cellular component: mitochondrial matrix
Function: binding; catalytic activity; nucleotide kinase activity; phosphotransferase activity, phosphate group as acceptor; transferase activity; transferase activity, transferring phosphorus-containing groups; kinase activity; nucleobase, nucleoside, nucleotide kinase activity; nucleoside binding; purine nucleoside binding; adenyl nucleotide binding; adenyl ribonucleotide binding; atp binding; adenylate kinase activity
Molecular function: ATP binding; GTP binding; adenylate kinase activity; nucleoside triphosphate adenylate kinase activity; nucleotide kinase activity
Process: metabolic process; nitrogen compound metabolic process; cellular nitrogen compound metabolic process; nucleobase, nucleoside, nucleotide and nucleic acid metabolic process

References:
PMID 14702039, PMID 15489334, PMID 19608861, PMID 15164053

Protein: GTP:AMP phosphotransferase, mitochondrial (gene AK3, UniProt Q9UIJ7, HMDBP00573, locus 9p24.1); also called AK 3, Adenylate kinase 3, Adenylate kinase 3 alpha-like 1